MNXR134160: unspecific monooxygenase

Reaction: 4-hydroxydebrisoquin (MNXM10135) + Oxidized flavoprotein (MNXM729104) + H2O (WATER) = debrisoquin (MNXM48845) + Reduced flavoprotein (MNXM728240) + O2 (MNXM735438)
Not balanced or not checked.
EC numbers: 1.14.14.1 (unspecific monooxygenase)

The same reaction in each source database:
- SABIO-RK 9975: O2 + Reduced flavoprotein + Debrisoquin = H2O + Oxidized flavoprotein + 4-Hydroxydebrisoquin
